Pathway figure: Interaction between Trp metabolites and OA
Paper: Aberrant Tryptophan Metabolism Manipulates Osteochondral Homeostasis. Tingwen Xiang, et al. Research (Wash D C). 2025 Jun 10;8(NA). PMC12150400, F3
Candidate Homo sapiens genes, from OCR of the figure and alias matching: SOX9, MMP13, NOX4, SIRT1, SMAD2, AHR, MT-CO2, MMP3, ADAMTS5

Caption: Interaction between Trp metabolites and OA. IPA targeted AhR to inhibit the expression of inflammatory factors (NO, PGE2, TNF-α, IL-6, iNOS, and COX-2) and matrix-degrading enzymes (MMP-3, MMP-13, and ADAMTS-5) by inactivating the NF-κB pathway. 5-HT activated Wnt/β-catenin signaling to inhibit gene expression of Sox9 and promote Mmp13. Melatonin inhibited the phosphorylation of PI3K/Akt, p38, ERK, JNK, and MAPK. Melatonin maintained mitochondrial functions, decreased mitochondrial oxidative stress, and inhibited NOX4 expression on mitochondria to mitigate ferroptosis. Melatonin significantly up-regulated HO-1 by enhancing the protein levels of NRF2 by suppressing miR-146a. Melatonin mitigated matrix degradation with enhanced SIRT1 expression by blocking the NF-κB signaling pathway and preserved chondrocytes through activation of the TGF-β1/Smad2 pathway, which inhibited the expression levels of MMP-3, MMP-13, ADAMTS-4, iNOS, NO, PGE2, and COX-2 and accelerated Col2 expression. [All original elements used in the schematic figures are acquired from Servier Medical Art (http://smart.servier.com/).]
